An enzyme class
Reactions measured:
- 1-Fluoro-alpha-D-glucosyl fluoride <-> F- + 1-Fluoro-1,5-anhydro-D-fructose
- 2,4,6-Trichlorophenyl-alpha-D-glucopyranoside <-> 1,5-Anhydro-D-fructose + 2,4,6-Trichlorophenol
- 2,4-Dinitrophenyl-alpha-D-glucopyranoside <-> 1,5-Anhydro-D-fructose + 2,4-Dinitrophenol
- 2,5-Dinitrophenyl-alpha-D-glucopyranoside <-> 1,5-Anhydro-D-fructose + 2,5-Dinitrophenol
- 2-Deoxy-2-fluoro-alpha-D-glucopyranosyl fluoride <-> F- + 2-Deoxy-2-fluoro-1,5-anhydro-D-fructose
- 3,4-Dinitrophenyl-alpha-D-glucopyranoside <-> 1,5-Anhydro-D-fructose + 3,4-Dinitrophenol
- 3,5-Dichlorophenyl-alpha-D-glucopyranoside <-> 1,5-Anhydro-D-fructose + 3,5-Dichlorophenol
- 4-Chloro-2-nitrophenyl-alpha-D-glucopyranoside <-> 1,5-Anhydro-D-fructose + 4-Chloro-2-nitrophenol
- 5-Fluoro-alpha-D-glucopyranosyl fluoride <-> F- + 5-Fluoro-1,5-anhydro-D-fructose
- 5-Fluoro-alpha-D-glucosyl fluoride <-> F- + 5-Fluoro-1,5-anhydro-D-fructose
- alpha-D-Glucopyranosyl fluoride <-> F- + 1,5-Anhydro-D-fructose
- alpha-D-Glucosyl fluoride <-> F- + 1,5-Anhydro-D-fructose
- m-Nitrophenyl-alpha-D-Glucopyranoside <-> 1,5-Anhydro-D-fructose + 3-Nitrophenol
- o-Nitrophenyl-alpha-D-glucopyranoside <-> 1,5-Anhydro-D-fructose + o-Nitrophenol
- p-Chlorophenyl-alpha-D-Glucopyranoside <-> 1,5-Anhydro-D-fructose + 4-Chlorophenol
- Phenyl alpha-D-glucopyranoside <-> 1,5-Anhydro-D-fructose + Phenol
- p-Nitrophenyl-alpha-D-glucoside <-> 1,5-Anhydro-D-fructose + p-Nitrophenol

EC 4.2.2.13, exo-(1->4)-alpha-D-glucan lyase (SABIO-RK enzyme)
Other names: GLase; (1->4)-alpha-D-glucan exo-4-lyase (1,5-anhydro-D-fructose-forming); alpha-(1->4)-glucan 1,5-anhydro-D-fructose eliminase; alpha-1,4-glucan exo-lyase; alpha-1,4-glucan lyase
Class: Lyases > Carbon-oxygen lyases > Acting on polysaccharides